DNHD1 (Homo sapiens): relations recorded in Comparative Toxicogenomics Database
This database curates links between chemicals and genes. Its gene-to-gene pairs are inferred by rule, often only because both genes are linked to the same chemical, so the cited papers may not show a direct effect.

DNHD1 has its expression controlled by INS [PMID 28628672]; NOG [PMID 27188386].
DNHD1 is affected by (-)-epigallocatechin 3-gallate [PMID 22079256]; 3-isobutyl-1-methyl-7H-xanthine [PMID 28628672]; 4,4'-sulfonyldiphenol [PMID 28628672]; CGP 52608 [PMID 28238834]; FR900359 [PMID 37730182]; N(alpha)-methyl-L-tryptophan [PMID 31054353]; aristolochic acid A [PMID 33212167]; benzo[a]pyrene [PMID 27901495]; bis(2-ethylhexyl) phthalate [PMID 31163220]; bisphenol A [PMID 28628672, 31601247]; cadmium dichloride [PMID 21457566]; clothianidin [PMID 29044138]; dexamethasone [PMID 28628672]; dicrotophos [PMID 28302478]; dorsomorphin [PMID 27188386]; fulvestrant [PMID 31601247]; gold molecular entity [PMID 34973136]; hydralazine [PMID 17183730]; hydrogen peroxide [PMID 20044591]; indometacin [PMID 28628672]; ivermectin [PMID 32959892]; potassium chromate [PMID 22079256]; quercetin [PMID 21632981]; silicon dioxide [PMID 25895662]; sodium arsenite [PMID 22714537].
DNHD1 is affected by sunitinib [PMID 31533062]; thapsigargin [PMID 22378314]; tris(2-butoxyethyl) phosphate [PMID 29024780]; tunicamycin [PMID 22378314]; valproic acid [PMID 17183730, 23179753, 26272509, 27188386, 29154799]; vorinostat [PMID 27188386].
DNHD1 is in a complex with RORA.